Text mining of the figure suggests these Homo sapiens genes: CPT1A, ABCA1, ABCG1, HMGCR, FABP4, FASN

Caption: Immune checkpoints regulate lipid metabolism to cause ASO. After binding to its ligand, immune checkpoint molecules cause downregulation of the PI3K/Akt/mTOR signaling pathway, (A) thereby upregulating of PPAR-γ and its downstream gene like SOD, leads to a reduction in ox-LDL concentrations, (B) leading to a reduction in SREBP concentrations and subsequent downregulation of its downstream target genes, such as FASN and ACC, ultimately resulting in decreased lipogenesis. Following the inhibition of the PI3K/Akt/mTOR signaling pathway, (C) the metabolic profile shifts toward the predominant FAO and activates the AMPK pathway. Once activated, (D) AMPK induces HMGCR downregulation, resulting in decreased cholesterol synthesis. Moreover, (E) AMPK upregulates ABCA1 and its related targets, thereby increasing cholesterol efflux, and simultaneously (F) upregulates CPT1A, which further enhances FAO and promotes lipolysis. Collectively, these effects lead to reduced lipid accumulation in the endothelial cells and blood vessels, thereby mitigating ASO. ox-LDL, oxidized LDL; SREBPs, sterol regulatory element-binding proteins; AMPK, AMP-activated protein kinase; ACC, acetyl-CoA carboxylase; FAO, fatty acid oxidation; ABC, ATP-binding cassette; mTOR, mammalian target of rapamycin; FAT, fatty acid transport; CPT - 1, carnitine palmitoyltransferase-1; FABP4, fatty acid binding protein 4; SR-BI, scavenger receptor class B type I; GPx, glutathione peroxidase; SOD, superoxide dismutase; FASN, fatty acid synthase; PI3K, phosphatidylinositol-3-kinase; PD - 1, programmed cell death protein -1; CTLA - 4, cytotoxic T lymphocyte associated protein 4; Tim-3, T cell immunoglobulin and mucin-domain containing-3; HMGCR, 3-hydroxy-3-methylglutaryl-coenzyme A reductase; CEH, cholesterol ester hydrolase; PPAR, peroxisome proliferator–activated receptors
Paper: Functional interaction between immune checkpoints and lipid metabolism in the development of arteriosclerosis obliterans. Junyi Zhang, et al. Front Immunol. 2025;16(NA). PMC12433858, F2
Pathway figure: Immune checkpoints regulate lipid metabolism to cause ASO
